Pathway: ubiquinone biosynthesis
Organism: Rickettsia felis (strain ATCC VR-1525 / URRWXCal2) (Rickettsia azadi)

Class: Cofactor biosynthesis

Member: Ubiquinone/menaquinone biosynthesis C-methyltransferase UbiE, gene ubiE (RF_0243), UniProt Q4UMW4, EC 2.1.1.163, 2.1.1.201
  a 2-demethylmenaquinol + S-adenosyl-L-methionine = a menaquinol + S-adenosyl-L-homocysteine + H(+) [RHEA:42640]
  a 2-methoxy-6-(all-trans-polyprenyl)benzene-1,4-diol + S-adenosyl-L-methionine = a 5-methoxy-2-methyl-3-(all-trans-polyprenyl)benzene-1,4-diol + S-adenosyl-L-homocysteine + H(+) [RHEA:28286]
  Evidence for the pathway: by sequence model
Member: Ubiquinone biosynthesis O-methyltransferase, gene ubiG (RF_0414), UniProt Q4UME7, EC 2.1.1.222, 2.1.1.64
  a 3-demethylubiquinol + S-adenosyl-L-methionine = a ubiquinol + S-adenosyl-L-homocysteine + H(+) [RHEA:44380]
  a 3-(all-trans-polyprenyl)benzene-1,2-diol + S-adenosyl-L-methionine = a 2-methoxy-6-(all-trans-polyprenyl)phenol + S-adenosyl-L-homocysteine + H(+) [RHEA:31411]
  Evidence for the pathway: by sequence model
